bisphenol S
Drosophila melanogaster, Comparative Toxicogenomics Database, MeSH C543008

Bisphenol S results in increased expression of mRNA:
- ERR (PMID 37269611)

Effects on cell and tissue processes:
- bisphenol S results in decreased larval development (PMID 37269611)
- bisphenol S results in decreased locomotion involved in locomotory behavior (PMID 37269611)
- bisphenol S results in increased locomotion involved in locomotory behavior (PMID 37269611)
- bisphenol S affects mushroom body development (PMID 37269611)
- bisphenol S affects pupation (PMID 37269611)
